RHEA:43312: N-(hexanoyl)sphing-4-enine + ATP = N-hexanoylsphing-4-enine 1-phosphate + ADP + H(+)

Left side:
- N-(hexanoyl)sphing-4-enine: CHEBI:63867; formula C24H47NO3, charge 0; SMILES CCCCCCCCCCCCC/C=C/[C@@H](O)[C@H](CO)NC(=O)CCCCC
- ATP [ATP(4−)]: CHEBI:30616; formula C10H12N5O13P3, charge -4; SMILES Nc1ncnc2c1ncn2[C@@H]1O[C@H](COP(=O)([O-])OP(=O)([O-])OP(=O)([O-])[O-])[C@@H](O)[C@H]1O
Right side:
- N-hexanoylsphing-4-enine 1-phosphate [N-hexanoylsphingosine 1-phosphate(2−)]: CHEBI:82959; formula C24H46NO6P, charge -2; SMILES CCCCCCCCCCCCC/C=C/[C@@H](O)[C@H](COP(=O)([O-])[O-])NC(=O)CCCCC
- ADP [ADP(3−)]: CHEBI:456216; formula C10H12N5O10P2, charge -3; SMILES Nc1ncnc2c1ncn2[C@@H]1O[C@H](COP(=O)([O-])OP(=O)([O-])[O-])[C@@H](O)[C@H]1O
- H(+) [hydron]: CHEBI:15378; formula H, charge 1; SMILES [H+]
Reaction SMILES (left to right): CCCCCCCCCCCCC/C=C/[C@@H](O)[C@H](CO)NC(=O)CCCCC.NC1=NC=NC2=C1N=CN2[C@@H]1O[C@H](COP(=O)([O-])OP(=O)([O-])OP(=O)([O-])[O-])[C@@H](O)[C@H]1O>>CCCCCCCCCCCCC/C=C/[C@@H](O)[C@H](COP(=O)([O-])[O-])NC(=O)CCCCC.NC1=NC=NC2=C1N=CN2[C@@H]1O[C@H](COP(=O)([O-])OP(=O)([O-])[O-])[C@@H](O)[C@H]1O.[H+]
Status: approved, chemically balanced.
Gene Ontology function: GO:0001729 ceramide kinase activity
Specific form of: an N-acylsphing-4-enine + ATP = an N-acylsphing-4-enine 1-phosphate + ADP + H(+) (RHEA:17929)

Enzymes curated in Swiss-Prot (7 proteins, 5 organisms):
- Homo sapiens (Human): AGK, Acylglycerol kinase, mitochondrial (Q53H12; physiological direction left-to-right; experimental; PMID:15939762); CERK, Ceramide kinase (Q8TCT0; physiological direction left-to-right; experimental; PMID:16269826)
- Danio rerio (Zebrafish) (Brachydanio rerio): agk, Acylglycerol kinase, mitochondrial (Q7ZW00; physiological direction left-to-right; by similarity)
- Mus musculus (Mouse): Cerk, Ceramide kinase (Q8K4Q7; physiological direction left-to-right; by similarity); Agk, Acylglycerol kinase, mitochondrial (Q9ESW4; physiological direction left-to-right; by similarity)
- Pongo abelii (Sumatran orangutan) (Pongo pygmaeus abelii): AGK, Acylglycerol kinase, mitochondrial (Q5RED7; physiological direction left-to-right; by similarity)
- Xenopus laevis (African clawed frog): agk, Acylglycerol kinase, mitochondrial (Q7ZYJ3; physiological direction left-to-right; by similarity)

Literature: PMID:15939762, PMID:16269826
